Enzyme: ABL
Species: Drosophila melanogaster
Database: iPTMnet
Note: the organism is that of the substrates

Substrates (phosphorylation sites) (1):
- Dab (Disabled): Y112 (UniProt); Y1604 (UniProt); Y1609 (UniProt); Y1643 (UniProt); Y1646 (UniProt); Y1655 (UniProt); Y1681 (UniProt); Y1768 (UniProt); Y1905 (UniProt); Y483 (UniProt); PMID 7680635
